MNXR205158: reaction in the MetaNetX namespace

Reaction: 1-Acylglycerol-3P-Ld-Pi-Pool + ADP = 1-Acylglycerol-Ld-Pi-Pool + ATP
Not balanced or not checked.
Compounds:
- 1-Acylglycerol-3P-Ld-Pi-Pool (MNXM1563660; vmhM:HC02041), C4H8O7P*, charge 0, SMILES [*]C(=O)OC[C@@H](O)COP(=O)(O)O
- ADP (MNXM40333; chebi:456216), C10H12N5O10P2, charge -3, SMILES NC1=NC=NC2=C1N=CN2[C@@H]1O[C@H](COP(=O)([O-])OP(=O)([O-])[O-])[C@@H](O)[C@H]1O
- 1-Acylglycerol-Ld-Pi-Pool (MNXM1563684; vmhM:HC02075), C4H7O4*, charge 0, SMILES [*]C(=O)OCC(O)CO
- ATP (MNXM3; chebi:30616), C10H12N5O13P3, charge -4, SMILES NC1=NC=NC2=C1N=CN2[C@@H]1O[C@H](COP(=O)([O-])OP(=O)([O-])OP(=O)([O-])[O-])[C@@H](O)[C@H]1O

The same reaction in each source database:
- VMH HMR_0677: ATP + 1-Acylglycerol-Ld-Pi-Pool => h + ADP + 1-Acylglycerol-3P-Ld-Pi-Pool
